spirodiclofen
Homo sapiens, Comparative Toxicogenomics Database, MeSH C508135

Effects on cell and tissue processes:
- spirodiclofen results in increased cellular response to DNA damage stimulus, in Spleen, Lymphocytes, Cell Line (PMID 19591892)
- spirodiclofen results in increased cellular response to DNA damage stimulus, in HCT116 Cells (PMID 19591892)
